Possible Homo sapiens genes, matched automatically to the figure's text: NRP1, NELL1, SPAG9, AKT1, AKT2, AKT3, MAPK3, MAPK1, CEBPA, FABP4

Caption: Schematic of the NRP1–JIP4–Akt/ERK signaling pathway promoting adipogenic differentiation of C3H10T1/2 cells.
Paper: Neuropilin 1 (NRP1) Positively Regulates Adipogenic Differentiation in C3H10T1/2 Cells. Yaqiong Yu, et al. Int J Mol Sci. 2023 Apr;24(8). PMC10138427, F6
Pathway figure: The NRP1–JIP4–Akt/ERK signaling pathway promoting adipogenic differentiation of C3H10T1/2 cells
